Pathway figure: Proposed biosynthetic pathway for cotton terpenoids
Paper: Purification and Characterization of S-Adenosyl-l-Methionine: Desoxyhemigossypol-6-O-Methyltransferase from Cotton Plants. An Enzyme Capable of Methylating the Defense Terpenoids of Cotton. Jinggao Liu, et al. Plant Physiol. 1999 Nov;121(3):1017-1024. PMC59466, Figure 1
Text mining of the figure suggests these Homo sapiens genes: HES6, HES4, HES7, SCN5A, HES2, KRT83, HES1, HES5, KRT82, HES3, GSTM1

Caption: The proposed biosynthetic pathway for cotton terpenoids. G, Gossypol; DMG, gossypol-6,6′-dimethyl ether; HG, hemigossypol; dHG, desoxyhemigossypol; dMHG, desoxyhemigossypol-6-methyl ether; MHG, hemigossypol-6-methyl ether; HH1, 2, 3, 4, heliocides H1, 2, 3, 4; HB1, 2, 3, 4, heliocides B1, 2, 3, 4; HGQ, hemigossypolone; MHGQ, hemigossypolone-6-methyl ether.
